MNXR195644: malonyl-CoA:4-coumaroyl-CoA malonyltransferase (cyclizing)

Reaction: 3 malonyl-CoA (MNXM1106093) + (E)-4-coumaroyl-CoA (MNXM1363816) + 3 H(+) (MNXM1) = 4 CO2 (MNXM13) + 4 CoA (MNXM727276) + trans-resveratrol (MNXM727883)
Mass and charge balanced.
EC numbers: 2.3.1.95 (trihydroxystilbene synthase)

The same reaction in each source database:
- KEGG R01614 (malonyl-CoA:4-coumaroyl-CoA malonyltransferase (cyclizing)): 3 Malonyl-CoA + p-Coumaroyl-CoA <=> 4 CoA + Resveratrol + 4 CO2
- MetaCyc RXN-87: 3 H+ + (E)-4-coumaroyl-CoA + 3 malonyl-CoA => trans-resveratrol + 4 coenzyme A + 4 CO2
- ModelSEED rxn01180 (Malonyl-CoA:4-coumaroyl-CoA malonyltransferase (cyclizing); R01614; malonyl-CoA:4-coumaroyl-CoA malonyltransferase (cyclizing); resveratrol synthase; stilbene synthase; trihydroxystilbene synthase): 3 H+ + 3 Malonyl-CoA + 4-Coumaroyl-CoA = 4 CoA + 4 CO2 + Resveratrol
